VNN1 expression and function can be regulated by Ox-LDL to promote atherosclerosis
VNN1 promotes atherosclerosis progression in apoE−/− mice fed a high-fat/high-cholesterol diet. Yan-Wei Hu, et al. J Lipid Res. 2016 Aug;57(8):1398-1411. PMC4959856, F6

VNN1 expression and function can be regulated by Ox-LDL to promote atherosclerosis. These harmful effects are accompanied by decrease of cholesterol efflux, promotion of inflammatory molecule expression, and decrease of macrophage apoptosis, thus promoting atherosclerotic plaque formation. Ox-LDL upregulates VNN1 expression through ERK1/2/COX-2/PPARα signaling pathway. Then, VNN1 could inhibit cellular cholesterol efflux through reducing expression of ABCA1, ABCG1, SR-BI, and NPC1 by inhibiting expression of PPARγ and LXRα. In addition, VNN1 could promote inflammation through inducing expression of TNF-α, IL-1β, IL-6, ICAM-1, and VCAM-1. Moreover, VNN1 might reduce macrophage apoptosis through inhibiting P53 expression and inducing BCL-2 expression.

Possible Homo sapiens genes, matched automatically to the figure's text: VNN1, ABCG1, ABCA1, NPC1, VCAM1, ICAM1
Possible Mus musculus genes, matched automatically to the figure's text: Vnn1, Abcg1, Abca1, Npc1
